L-threitol degradation

4 reactions in ModelSEED biochemistry, ordered through shared intermediates.

1. unnamed reaction (rxn41169): NAD + L-threitol <=> NADH + H+ + L-Erythrulose. EC 1.1.1.M29; dG'0 6.7 +/- 0.7 kcal/mol (eQuilibrator)
2. unnamed reaction (rxn40897): ATP + L-Erythrulose <=> ADP + H+ + Erythrulose 1-phosphate. EC 2.7.1.209; dG'0 -3.1 +/- 1.5 kcal/mol (dGPredictor)
3. unnamed reaction (rxn45386): Erythrulose 1-phosphate <=> D-Erythrulose 4-phosphate. EC 5.3.1.33; dG'0 0.0 +/- 1.2 kcal/mol (Group contribution)
4. unnamed reaction (rxn45643): D-Erythrulose 4-phosphate <=> D-Erythrose4-phosphate. EC 5.3.1.34; dG'0 1.2 +/- 0.5 kcal/mol (eQuilibrator)

Classes: Sugar Alcohol Degradation; Sugar Derivative Degradation; Secondary Metabolite Degradation; Degradation/Utilization/Assimilation